Relations of Homo sapiens RAB34 in PhosphoSitePlus, through Pathway Commons

RAB34 has its phosphorylation controlled by SRC [PMID 18180459, 18707149, 20007894, 20190765, 20562096, 20736484 and 8 more].